Thiotepa
organism not stated, Comparative Toxicogenomics Database, MeSH D013852

Thiotepa results in decreased activity of protein:
- CYP2B6 (PMID 16945988)
